Cholesterol-5alpha,6alpha-epoxide (cpd14716) in ModelSEED biochemistry

formula C27H46O2, charge 0, mass 402.0; SMILES CC(C)CCC[C@@H](C)[C@H]1CC[C@H]2[C@@H]3C[C@@H]4O[C@@]45C[C@@H](O)CC[C@]5(C)[C@H]3CC[C@]12C; InChIKey PRYIJAGAEJZDBO-ZEQHCUNVSA-N

Synonyms: 5,6-alpha-epoxy-5-alpha-cholestan-3-beta-ol; 5,6alpha epoxy-cholesterol; 5,6alpha-Epoxy-5alpha-cholestan-3beta-ol; 5,6alpha-epoxy-5alpha-cholestan-3beta-ol; 5-alpha,6-alpha-Epoxycholestanol; 5alpha,6alpha-epoxycholesterol; Cholesterol alpha-oxide; Cholesterol-alpha-epoxide

KEGG C15992; MetaCyc CPD-8895; ChEBI 49305

Formed in:
- NADPH + O2 + H+ + Cholesterol => H2O + NADP + Cholesterol-5alpha,6alpha-epoxide (rxn11556, EC 1.14.13.-)
Consumed in:
- H2O + Cholesterol-5alpha,6alpha-epoxide <=> 3beta,5alpha,6beta-Cholestanetriol (rxn07428, EC 3.3.2.11)